YNCJ0006W (SGD:S000006536)
Organism: Saccharomyces cerevisiae S288C
Type: Gene Ontology causal activity model

Annotated activities:
- YNCJ0006W acts in translational elongation [PMID 9023104]
- YNCJ0006W has triplet codon-amino acid adaptor activity [PMID 9023104]
Other statements:
- YNCJ0006W (located in cytosol) [PMID 9023104]